Pathway figure: Integrative genomic mining for enzyme function to enable engineering of a non-natural biosynthetic pathway
Paper: Integrative genomic mining for enzyme function to enable engineering of a non-natural biosynthetic pathway. Wai Shun Mak, et al. Nat Commun. 2015;6:10005. PMC4673503, F1
Text mining of the figure suggests these Homo sapiens genes: ADH1C, ADH1B, ADH4, ADH5, ADH6, ADH7, ADHFE1, ADH1A

Caption: This pathway employs enzymes LeuABCD from leucine biosynthesis for carbon-chain elongation of 2-ketoacids. The enzyme KIVD performs the decarboxylation of 2-ketoacids and diverts carbon out from the +1 iterative cycle.
